MNXR112878: R09455

Reaction: 18-hydroxy-(9Z)-octadecenoate (MNXM5428) = 18-oxooleic acid (MNXM6651)
Not balanced or not checked.
Compounds:
- 18-hydroxy-(9Z)-octadecenoate (MNXM5428; chebi:78424), C18H33O3, charge -1, SMILES O=C([O-])CCCCCCC/C=C\CCCCCCCCO
- 18-oxooleic acid (MNXM6651; chebi:133357), C18H32O3, charge 0, SMILES O=CCCCCCCC/C=C\CCCCCCCC(=O)O
EC numbers: 1.1.-.-

The same reaction in each source database:
- KEGG R09455: 18-Hydroxyoleate <=> 18-Oxooleate
- ModelSEED rxn16293 (R09455): 18-Hydroxyoleate = 2 H+ + 18-Oxooleate
